Organism: Homo sapiens
Source: CollecTRI2
Regulator class: transcription cofactor
Content: signed links from curated resources and from text mining of abstracts (ExTRI2); counts in brackets are statements of an increase or a decrease

Activated targets (6):
- CYP19A1 (cytochrome P450 family 19 subfamily A member 1): ExTRI2; PMID 32695776
- NR1H3 (nuclear receptor subfamily 1 group H member 3): ExTRI2; PMID 30061575
- FABP4 (fatty acid binding protein 4): ExTRI2; PMID 29933613
- TFAP2A (transcription factor AP-2 alpha): ExTRI2; PMID 19554257
- PPARG (peroxisome proliferator activated receptor gamma): ExTRI2 (5 up, 0 down); PMID 29933613, 19554257
- NR5A1 (nuclear receptor subfamily 5 group A member 1): ExTRI2; PMID 12040021

Targets with no sign in the literature, given a positive sign by the database's default rules (2):
- NOS3 (nitric oxide synthase 3): ExTRI2; PMID 20605058
- TBP (TATA-box binding protein): ExTRI2; PMID 17440176

Regulator: EDF1 (endothelial differentiation related factor 1)
